Relations of Homo sapiens SENP1 in PhosphoSitePlus, through Pathway Commons

SENP1 has its phosphorylation controlled by LCK [PMID 35186948].